Plcl1, phospholipase C-like 1 (Rattus norvegicus)

Lipid-related gene in the LIPID MAPS Proteome Database (LMP012819). Gene ID 84587. UniProt Q62688.

Alternate names: inactive phospholipase C-like protein 1; p130; PRIP1; PLC-L1; 130kDa-Ins(1,4,5)P3 binding protein; phospholipase C-related but catalytically inactive protein;
Map Location: 9q31
Summary: inositol 1,4,5-trisphosphate binding protein [RGD, Feb 2006]
Function: Involved in an inositol phospholipid-based intracellular signaling cascade. Shows no PLC activity to phosphatidylinositol 4,5-bisphosphate and phosphatidylinositol. Component in the phospho-dependent endocytosis process of GABA A receptor. Acts as a inhibitor of PPP1C. {ECO:0000269 PubMed:11278544, ECO:0000269 PubMed:8546702}.
Ptm: Phosphorylation of Thr-94 resulted in dissociation of PPP1C from PRIP1 (By similarity). In vitro, phosphorylated by the catalytic subunit of PKA. {ECO:0000250, ECO:0000269 PubMed:11278544}.
Similarity: Belongs to the PRIP family
Similarity: Contains 1 C2 domain. {ECO:0000255 PROSITE- ProRule:PRU00041}.
Similarity: Contains 1 PH domain. {ECO:0000255 PROSITE- ProRule:PRU00145}.
Similarity: Contains 1 PI-PLC X-box domain. {ECO:0000255 PROSITE- ProRule:PRU00270}.
Similarity: Contains 1 PI-PLC Y-box domain. {ECO:0000255 PROSITE- ProRule:PRU00271}.
Subcellular Location: Cytoplasm {ECO:0000269 PubMed:11278544, ECO:0000269 PubMed:8546702}.
Subunit: Interacts with PPP2CA, GABA receptor beta subunits, GABA receptor gamma-2 subunits (By similarity). Interacts with Ins(1,4,5)P3, Ins(1,4,5,6)P4, GABARAP, and PPP1C. May form a ternary complex with GABA receptor beta subunit and GABARAP. The formation of a ternary complex with GABA receptor beta subunit and GABARAP could be the key step for facilitating the association of GABARAP with the GABA receptor gamma-2 subunit and to allow it to be transported at the right destination. {ECO:0000250, ECO:0000269 PubMed:11278544, ECO:0000269 PubMed:11867528, ECO:0000269 PubMed:8546702}.
Tissue Specificity: Expressed in brain. Found in the granular cell and Purkinje cell layers in the cerebellum; and in the hippocampal pyramidal cells, dentate granule cells and pyramidal granule cells of the cerebral cortex in the cerebrum
KEGG pathways: GABAergic synapse
GO function: calcium ion binding (IEA); GABA receptor binding (IDA); inositol 1,4,5 trisphosphate binding (IEA); phosphatidylinositol phospholipase C activity (IEA); signal transducer activity (IEA)
GO process: intracellular signal transduction (IEA); lipid metabolic process (IEA); regulation of synaptic transmission, GABAergic (IEA)
GO component: cytoplasm (IEA)
Domains: C2 domain; EF-hand domain pair; Inactive phospholipase C-like protein 1; PLC-like phosphodiesterase, TIM beta/alpha-barrel domain; Phosphoinositide phospholipase C family; Phospholipase C, phosphatidylinositol-specific , X domain; Phospholipase C, phosphatidylinositol-specific, Y domain; Phospholipase C, phosphoinositol-specific, EF-hand-like; Pleckstrin homology domain; Pleckstrin homology-like domain